ophiobolin F + 4 reduced [NADPH--hemoprotein reductase] + 4 O2 = ophiobolin C + 4 oxidized [NADPH--hemoprotein reductase] + 6 H2O + 4 H(+)
Rhea reaction RHEA:66896

Participants:
- ophiobolin F: CHEBI:78293; formula C25H42O, charge 0; SMILES CC(C)=CCC[C@H](C)[C@H]1CC[C@]2(C)C[C@H]3[C@H](CC[C@@]3(C)O)/C(C)=C\C[C@@H]12
- 4 x reduced [NADPH--hemoprotein reductase]: GENERIC:11964; reactive part FMNH2 (CHEBI:57618)
- 4 x O2 [dioxygen]: CHEBI:15379; formula O2, charge 0; SMILES O=O
- ophiobolin C: CHEBI:167548; formula C25H38O3, charge 0; SMILES CC(C)=CCC[C@H](C)[C@H]1CC[C@]2(C)C[C@H]3[C@H](C(=O)C[C@@]3(C)O)/C(C=O)=C\C[C@@H]12
- 4 x oxidized [NADPH--hemoprotein reductase]: GENERIC:11965; reactive part FMN (CHEBI:58210)
- 4 x H(+) [hydron]: CHEBI:15378; formula H, charge 1; SMILES [H+]
- 6 x H2O [water]: CHEBI:15377; formula H2O, charge 0; SMILES O
Reaction SMILES (left to right): [H][C@]12C[C@@]3(C)CC[C@]([H])([C@@H](C)CCC=C(C)C)[C@]3([H])C/C=C(/C)[C@@]1([H])CC[C@@]2(C)O.CC1=C(C)C=C2C(=C1)NC1=C(NC(=O)NC1=O)N2C[C@H](O)[C@H](O)[C@H](O)COP(=O)([O-])[O-].CC1=C(C)C=C2C(=C1)NC1=C(NC(=O)NC1=O)N2C[C@H](O)[C@H](O)[C@H](O)COP(=O)([O-])[O-].CC1=C(C)C=C2C(=C1)NC1=C(NC(=O)NC1=O)N2C[C@H](O)[C@H](O)[C@H](O)COP(=O)([O-])[O-].CC1=C(C)C=C2C(=C1)NC1=C(NC(=O)NC1=O)N2C[C@H](O)[C@H](O)[C@H](O)COP(=O)([O-])[O-].O=O.O=O.O=O.O=O>>[H]C(=O)/C1=C/C[C@]2([H])[C@](C)(CC[C@]2([H])[C@@H](C)CCC=C(C)C)C[C@]2([H])[C@](C)(O)CC(=O)[C@]12[H].CC1=C(C)C=C2C(=C1)/N=C1/C(=O)[N-]C(=O)N=C1N2C[C@H](O)[C@H](O)[C@H](O)COP(=O)([O-])[O-].CC1=C(C)C=C2C(=C1)/N=C1/C(=O)[N-]C(=O)N=C1N2C[C@H](O)[C@H](O)[C@H](O)COP(=O)([O-])[O-].CC1=C(C)C=C2C(=C1)/N=C1/C(=O)[N-]C(=O)N=C1N2C[C@H](O)[C@H](O)[C@H](O)COP(=O)([O-])[O-].CC1=C(C)C=C2C(=C1)/N=C1/C(=O)[N-]C(=O)N=C1N2C[C@H](O)[C@H](O)[C@H](O)COP(=O)([O-])[O-].[H]O[H].[H]O[H].[H]O[H].[H]O[H].[H]O[H].[H]O[H].[H+].[H+].[H+].[H+]
Status: approved, chemically balanced.

Enzymes curated in Swiss-Prot (2 proteins, 2 organisms):
- Cochliobolus heterostrophus (strain C5 / ATCC 48332 / race O) (Southern corn leaf blight fungus) (Bipolaris maydis): oblB, Cytochrome P450 monooxygenase oblB (M2V933; physiological direction left-to-right; experimental; PMID:27116000)
- Emericella variicolor (Aspergillus stellatus): oblB, Cytochrome P450 monooxygenase oblB (A0A1V1FNM9; physiological direction left-to-right; experimental; PMID:27116000)

Literature: PMID:27116000
